Pathway figure: Fibroblast Growth Factor 23 Stimulates Cardiac Fibroblast Activity through Phospholipase C-Mediated Calcium Signaling
Paper: Fibroblast Growth Factor 23 Stimulates Cardiac Fibroblast Activity through Phospholipase C-Mediated Calcium Signaling. Ting-Wei Lee, et al. Int J Mol Sci. 2022 Jan;23(1):166. PMC8745152, F9
Candidate Homo sapiens genes, from OCR of the figure and alias matching: FGFR1, FGF23, ORAI1
Candidate Mus musculus genes, from OCR of the figure and alias matching: Fgfr1, Fgf23, Orai1

Caption: Schematic illustration of the proposed mechanisms underlying the effects of fibroblast growth factor (FGF)-23 on cardiac fibroblast activity. FGF-23 activates FGF receptor 1 (FGFR1) and subsequent phospholipase C (PLC)/ inositol 1,4,5-trisphosphate (IP3) signaling pathway, leading to an upregulation of calcium release-activated calcium channel protein 1 (Orai1)-mediated calcium (Ca2+) entry and IP3 receptor (IP3R)-mediated Ca2+ release from endoplasmic reticulum (ER), thus stimulating cardiac fibroblast proliferation and migration.
